Kinetic measurements of one enzymatic reaction
Arabidopsis thaliana: enzyme, JAR1 (Q9SKE2), GSTU20 (Q8L7C9). Source: Structural basis of jasmonate- amido synthetase FIN219 in complex with glutathione S-transferase FIP1 during the JA signal regulation (PMID 28223489).
  forward direction

Reaction: FIP1 + FIN219 <-> FIN219-FIP complex (SABIO-RK)